# NFE2L1 (NFE2 like bZIP transcription factor 1)

Organism: Homo sapiens
Source: CollecTRI
Content: signed transcription factor to target gene interactions collected from curated and text-mined resources

Activated targets (4):
- HBB (hemoglobin subunit beta): ExTRI, GEREDB, NTNU curated; PMID 9087432
- SP7 (Sp7 transcription factor): ExTRI, GEREDB, NTNU curated; PMID 19887580
- GCLC (glutamate-cysteine ligase catalytic subunit): ExTRI, GEREDB, NTNU curated; PMID 11342101
- NQO1 (NAD(P)H quinone dehydrogenase 1): NTNU curated, SIGNOR, TRRUST; PMID 11013233, 11035254, 8962164

Targets with no sign in the literature, counted as activated by default (5):
- LPIN1 (lipin 1): ExTRI, NTNU curated; PMID 22586274
- CDK11B (cyclin dependent kinase 11B): TRRUST; PMID 12115485
- PPARGC1B (PPARG coactivator 1 beta): ExTRI, NTNU curated; PMID 22586274
- NOS2 (nitric oxide synthase 2): ExTRI, NTNU curated; PMID 17928287
- NFE2L1 (NFE2 like bZIP transcription factor 1): ExTRI; PMID 11342101
